Keap1-Nrf2-ARE pathway
Interdependence of Anti-Inflammatory and Antioxidant Properties of Squalene–Implication for Cardiovascular Health. Nurul ‘Izzah Ibrahim, et al. Life (Basel). 2021 Feb;11(2):103. PMC7911491, F2

Keap1-Nrf2-ARE pathway. A proposed mechanism for the antioxidant property of squalene (SQ), where SQ stimulates the total and phosphorylated Nrf2. The stimulation of Nrf2, therefore, activates the transcription of antioxidant or detoxifying enzyme, which then causes a reduction in myocardial injury. (1) During normal conditions in the cytoplasm, Nrf2 resides as an inactive complex, with its repressor, Keap1. (2) Upon activation by oxidative stress (LPS stimulation), an oxidation of Keap1 cysteine residues or phosphorylation of Nrf2 serine (Ser) 40 may occur with respect to protein kinase C (PKC), which subsequently causes the release of Nrf2. (3) Nrf2 is then translocated into the nucleus and (4) dimerized with a small transcription factor, sMaf, forming a heterodimer. It then (5) binds to the antioxidant response element (ARE) genes. ARE is responsible for the regulation of antioxidant or detoxifying enzyme transcription. This figure is modified from Vomhof-DeKrey and Picklo, 2012 [].
